Causal activity model. Organism: Mus musculus.

1. activity of Slitrk1 [mutant phenotype: PMID 36085162]
   occurs in: prefrontal cortex [PMID 36085162]
   is causally upstream of or within neuron projection extension [mutant phenotype: PMID 36085162]

2. activity of Slitrk1 [mutant phenotype: PMID 36085162]
   occurs in: prefrontal cortex [PMID 36085162]
   is causally upstream of or within gene expression [mutant phenotype: PMID 36085162]

3. activity of Slitrk1 [mutant phenotype: PMID 36085162]
   occurs in: prefrontal cortex [PMID 36085162]
   is causally upstream of or within norepinephrine metabolic process [mutant phenotype: PMID 36085162]

4. activity of Slitrk1 [mutant phenotype: PMID 36085162]
   is causally upstream of or within vocalization behavior [mutant phenotype: PMID 36085162]

5. activity of Slitrk1 [mutant phenotype: PMID 36085162]
   is causally upstream of or within endocytosis [mutant phenotype: PMID 36085162]

6. protein binding, enabled by Slitrk1 [physical interaction: PMID 36085162]

7. protein binding, enabled by Nfasc [physical interaction: PMID 36085162]

8. protein binding, enabled by L1cam [physical interaction: PMID 36085162]

Gene products: L1cam, Nfasc, Slitrk1

Model: Slitrk1 mouse PMID:36085162